# Ziprasidone
KEGG drug group DG00892

## Class
Neuropsychiatric agent
DG01478  Dopamine antagonist
DG01474  Dopamine D2-receptor antagonist

## Members
D08687  Ziprasidone (INN)
D01939  Ziprasidone hydrochloride (USP); Ziprasidone hydrochloride hydrate (JAN)  <US>
D02100  Ziprasidone mesylate (USAN)  <US>

## Comment
ATC code: N05AE04
